TEX55 (Homo sapiens): relations recorded in Comparative Toxicogenomics Database

TEX55 is affected by Arsenic [PMID 25304211]; Resveratrol [PMID 23557933]; aflatoxin B1 [PMID 28458013]; benzo[a]pyrene [PMID 27901495]; permethrin [PMID 37047231]; valproic acid [PMID 29154799].